Oleanolic acid <=> Echinocystic acid
KEGG reaction R13149

Equation
Oleanolic acid <=> Echinocystic acid

Compounds
- Echinocystic acid (C08942, C30H48O4)
- Oleanolic acid (C17148, C30H48O3)

Substrate-product pairs
- Echinocystic acid / Oleanolic acid (RC01218)

Pathways
- Biosynthesis of various plant secondary metabolites (map00999)
- Metabolic pathways (map01100)
- Biosynthesis of secondary metabolites (map01110)

Modules
- QS-7 biosynthesis, 2,3-epoxysqualene => QS-7 (M00971)

Orthologs
- oleanolic acid C16alpha-oxidase (CYP716A297, K26481)

Comment
- C16alpha-oxidase
- unclear reaction

References
- Reed J et al. Elucidation of the pathway for biosynthesis of saponin adjuvants from the soapbark tree. Science 379:1252-1264 (2023) PMID:36952412
